Organism: Hydrogenovibrio crunogenus (strain DSM 25203 / XCL-2) (Thiomicrospira crunogena)

Sub-pathway: phosphatidylethanolamine from CDP-diacylglycerol
Step 2 of 2: Phosphatidylserine decarboxylase proenzyme, gene psd (Tcr_0913), UniProt Q31H64, EC 4.1.1.65
  a 1,2-diacyl-sn-glycero-3-phospho-L-serine + H(+) = a 1,2-diacyl-sn-glycero-3-phosphoethanolamine + CO2 [RHEA:20828]
  Cofactors: pyruvate
  Location: Cell membrane; Peripheral membrane protein
  Evidence for the pathway: by sequence model

Pathway: phosphatidylethanolamine biosynthesis (phospholipid metabolism) in Hydrogenovibrio crunogenus (strain DSM 25203 / XCL-2) (Thiomicrospira crunogena).
